PIK3CG: innate immunity interactions
Curated in InnateDB. Organism: Homo sapiens.

- Complex of 4 interactors (physical association). coimmunoprecipitation, liver cancer cell, PMID 15044087
- GNA11 physically interacts with PIK3CG (physical interaction). coimmunoprecipitation, T cell, T-lymphocyte cell line, PMID 17998387
- HRAS physically interacts with PIK3CG (physical interaction). two hybrid, PMID 10922060; x-ray crystallography, PMID 11136978
- PIK3CG interacts with LYN (physical association). affinity chromatography technology, PMID 10318860; pull down, PMID 7721825
- PIK3CG interacts with PRKCZ (physical association). anti bait coimmunoprecipitation, pulmonary artery endothelial cell, PMID 16527821
- PIK3CG physically interacts with CXCR4 (physical interaction). coimmunoprecipitation, T cell, T-lymphocyte cell line, PMID 17998387
- PIK3CG physically interacts with LCK (physical interaction). coimmunoprecipitation, T cell, T-lymphocyte cell line, PMID 17998387
- PIK3CG physically interacts with Pik3r5 (physical interaction). anti tag coimmunoprecipitation, T cell, acute lymphoblastic leukemia cell line, PMID 17486067
- PIK3CG physically interacts with ZAP70 (physical interaction). coimmunoprecipitation, T cell, T-lymphocyte cell line, PMID 17998387